Automatic matches of the figure's words to Homo sapiens gene names (unchecked): PRKAR1A, PRKAR1B, PRKAR2A, PRKAR2B, PRKACA, PRKACB, PRKACG, CALM1, CALM2, CALM3, KRIT1, CAMKMT, CAMK2G, CAMKK2, PRKAA1, PRKAA2, PRKAB1, PRKAB2, PRKAG1, PRKAG2, PRKAG3

Caption: Summarized molecular mechanism of CDCQ on eNOS activation and NO production in endothelial cells. CDCQ increases intracellular Ca2+ level through the LTCC and then induces phosphorylation of CaMKII, CaMKKβ, AMPK, and PKA, thus leading to increase eNOS activation and NO production in endothelial cells
Paper: Effect of 3-caffeoyl, 4-dihydrocaffeoylquinic acid from Salicornia herbacea on endothelial nitric oxide synthase activation via calcium signaling pathway. Gi Ho Lee, et al. Toxicol Res. 2022 Jul;38(3):355-364. PMC9247119, F6
Pathway figure: Effect of 3-caffeoyl, 4-dihydrocaffeoylquinic acid from Salicornia herbacea on endothelial nitric oxide synthase activation via calcium signaling pathway
